Organism: Lactobacillus fermentum IFO 3956
Source: RegPrecise 3
Regulator type: Transcription factor
Size: 1 genes in 1 operons
Method: comparative genomics reconstruction; positions are relative to the first gene's start codon

Regulated operons:
- glmS. Site: GAATTTATCTATACCAATTT at -47 (score 4.9). Genes: glmS (LAF_0382): Glucosamine--fructose-6-phosphate aminotransferase [isomerizing] (EC 2.6.1.16).

Regulon: NagR regulon
Biological process: N-acetylglucosamine utilization
Effector: N-acetylglucosamine-6-phosphate
Regulator family: GntR/Others
Regulator locus tag: LAF_0242
Regulog: NagR - Lactobacillaceae
